undecan-2-one
Rattus norvegicus, Comparative Toxicogenomics Database, MeSH C526928

Interactions in context:
- undecan-2-one promotes the reaction [NFE2L2 promotes the reaction [Particulate Matter results in increased expression of HMOX1 protein]] (PMID 35285579)
- undecan-2-one inhibits the reaction [Particulate Matter results in increased expression of IL1B protein] (PMID 35285579)
- undecan-2-one inhibits the reaction [Particulate Matter results in increased expression of IL6 protein] (PMID 35285579)
- [Particulate Matter co-treated with undecan-2-one] results in increased expression of NFE2L2 protein (PMID 35285579)
- undecan-2-one inhibits the reaction [Particulate Matter results in decreased expression of NFE2L2 protein] (PMID 35285579)
- undecan-2-one inhibits the reaction [Particulate Matter results in increased phosphorylation of NFKBIA protein] (PMID 35285579)
- undecan-2-one inhibits the reaction [Particulate Matter results in increased expression of RELA protein] (PMID 35285579)
- undecan-2-one inhibits the reaction [Particulate Matter results in increased expression of RELA protein modified form] (PMID 35285579)
- undecan-2-one inhibits the reaction [Particulate Matter results in increased expression of TNF protein] (PMID 35285579)

Effects on cell and tissue processes:
- undecan-2-one inhibits the reaction [Particulate Matter results in increased glutathione metabolic process], in Myocytes, Cardiac, Cell Line (PMID 35285579)
- undecan-2-one inhibits the reaction [[Particulate Matter results in increased glutathione metabolic process] which results in decreased abundance of Glutathione], in Myocytes, Cardiac, Cell Line (PMID 35285579)
- undecan-2-one inhibits the reaction [Particulate Matter results in increased lipid oxidation], in Myocytes, Cardiac, Cell Line (PMID 35285579)
- undecan-2-one inhibits the reaction [[Particulate Matter results in increased lipid oxidation] which results in increased abundance of Malondialdehyde], in Myocytes, Cardiac, Cell Line (PMID 35285579)
- undecan-2-one inhibits the reaction [Particulate Matter results in increased negative regulation of cell population proliferation], in Myocytes, Cardiac, Cell Line (PMID 35285579)
- undecan-2-one results in increased reactive oxygen species metabolic process, in Myocytes, Cardiac, Cell Line (PMID 35285579)
- [undecan-2-one results in increased reactive oxygen species metabolic process] which results in decreased abundance of Reactive Oxygen Species, in Myocytes, Cardiac, Cell Line (PMID 35285579)
